Relations of Homo sapiens ERBB3 in Comparative Toxicogenomics Database, through Pathway Commons
Gene-to-gene relations here were derived automatically, often by joining two papers through a shared chemical. They need not mean that one gene acts on the other.

ERBB3 changes the state of AKT1 [PMID 1374684, 1381348, 2466336, 2833705, 7543144, 7624799 and 134 more].
ERBB3 has its expression controlled by AREG [PMID 31059536]; EGF [PMID 24758408]; NOG [PMID 27188386]; PIK3CA [PMID 20453058]; TGFB1 [PMID 30165855].
ERBB3 has its state changed by EGF [PMID 1688559, 1706616, 2022652, 2543678, 7478576, 7556068 and 24 more]; NRG1 [PMID 1688559, 1706616, 2022652, 2543678, 7478576, 7556068 and 25 more]; TGFA.
ERBB3 is affected by 17beta-estradiol [PMID 14699072, 20106945, 24758408, 30165855, 31614463, 31646340 and 1 more]; 2,2',5,5'-tetrachlorobiphenyl [PMID 36804509]; 2,2-(2-Chlorophenyl-4'-chlorophenyl)-1,1-dichloroethene [PMID 19422813]; 2,3,7,8-tetrachlorodibenzodioxine [PMID 11162886, 18796159, 19684285, 19933214, 23152189, 30096437 and 3 more]; 5-fluorouracil [PMID 17918158]; Arsenic [PMID 32525701]; Copper [PMID 20971185]; DDD [PMID 19422813]; DDE [PMID 19422813]; FR900359 [PMID 37730182]; LY294002 [PMID 12439862]; N(alpha)-methyl-L-tryptophan [PMID 31054353]; N-acetylcysteamine [PMID 20058253]; N-benzyloxycarbonyl-L-leucyl-L-leucyl-L-leucinal [PMID 20332299]; Resveratrol [PMID 19371625]; Silver [PMID 26014281, 26551752]; afimoxifene [PMID 12439862]; aflatoxin B1 [PMID 20106945, 27153756, 30157460]; aldrin [PMID 19422813]; androgen [PMID 17634423]; antimycin A [PMID 33512557]; arsenite(3-) [PMID 31646340]; benzo[a]pyrene [PMID 20106945, 32234424]; beta-hexachlorocyclohexane [PMID 12439862]; bisphenol A [PMID 16029874, 22576693, 25181051, 30951980, 31601247, 32156529 and 2 more].
ERBB3 is affected by butanal [PMID 26079696]; butyric acid [PMID 34581912]; cadmium atom [PMID 31646340]; cadmium dichloride [PMID 12634122]; caffeine [PMID 35688186]; calcitriol [PMID 26485663]; carbamazepine [PMID 25979313]; casticin [PMID 27862857]; chloroquine [PMID 20332299]; chromium(6+) [PMID 18053681]; clothianidin [PMID 31626844]; copper(II) sulfate [PMID 19549813]; coumestrol [PMID 19167446]; curcumin [PMID 15713895, 17918158, 26409325]; cycloheximide [PMID 15228094]; cyclosporin A [PMID 20106945, 25562108, 27989131]; daunorubicin [PMID 26537877, 28940058]; dichromium trioxide [PMID 12634122]; dieldrin [PMID 19422813]; dorsomorphin [PMID 27188386]; doxorubicin [PMID 26537877, 28940058, 30031762]; entinostat [PMID 26272509, 27188386]; etoposide [PMID 15228094, 29397400]; fisetin [PMID 30431692]; fulvestrant [PMID 31059536, 31646340].
ERBB3 is affected by lapatinib [PMID 19435893, 19509167]; lead diacetate [PMID 12634122]; lithium chloride [PMID 23527032]; menadione [PMID 20044591]; mitoxantrone [PMID 26537877, 28940058]; mono(2-ethylhexyl) phthalate [PMID 36695872]; nickel sulfate [PMID 18651567]; panobinostat [PMID 26272509, 27188386]; paracetamol [PMID 21420995, 29246445]; perfluorononanoic acid [PMID 32588087]; perfluorooctanoic acid [PMID 26879310]; pesticide [PMID 28396702]; quercetin [PMID 12888923, 15741050, 21632981, 30152185]; raloxifene hydrochloride [PMID 14699072]; silicon dioxide [PMID 25895662]; sodium arsenite [PMID 12634122, 25879800, 29301061, 32844245]; sulindac sulfide [PMID 20332299]; sulindac sulfone [PMID 20332299]; sunitinib [PMID 31533062]; tephrosin [PMID 20056314]; trichostatin A [PMID 24935251, 26272509, 27188386, 28542535]; uranium atom [PMID 15672453]; valproic acid [PMID 19101580, 23179753, 24383497, 24896083, 24935251, 25979313 and 4 more]; vorinostat [PMID 26272509, 27188386]; zearalenone [PMID 19371625].
ERBB3 is in a complex with ERBB2.